AFI1 (SGD:S000005655)
Organism: Saccharomyces cerevisiae S288C
Type: Gene Ontology causal activity model

Annotated activities:
- AFI1 acts in actin cortical patch localization [genetic interaction, mutant phenotype: PMID 18397879]
- AFI1 acts in cellular bud site selection [mutant phenotype: PMID 18397879]
- AFI1 has small GTPase binding; input ARF3 [direct assay: PMID 18397879]
Other statements:
- AFI1 (located in cellular bud neck) [direct assay: PMID 18397879]
- AFI1 (located in cytoplasm) [high throughput direct assay: PMID 14562095]
- AFI1 (located in nucleus) [mutant phenotype: PMID 14515169]
- AFI1 (located in plasma membrane) [direct assay: PMID 18397879]
- AFI1 (located in plasma membrane) [mutant phenotype: PMID 14515169]
- AFI1 (located in plasma membrane) [mutant phenotype: PMID 18397879]